# resA to resE operon

Organism: Bacillus subtilis 168
Source: SubtiWiki

Genes in order:
1. resA (BSU_23150): extracytoplasmic thioredoxin
2. resB (BSU_23140): part of the ResB-ResC haem translocase
3. resC (BSU_23130): part of the ResB-ResC haem translocase
4. resD (BSU_23120): two-component response regulator (OmpR family)
5. resE (BSU_23110): two-component sensor kinase

Repressed by: ccpA
Activated by: phoP, resD
Sigma factor: sigA
